Pathway: gluconeogenesis
Organism: Mycoplasma mycoides subsp. mycoides SC (strain CCUG 32753 / NCTC 10114 / PG1)

Class: Carbohydrate biosynthesis

Member: Glucose-6-phosphate isomerase, gene pgi (MSC_0505), UniProt Q6MTA3, EC 5.3.1.9
  alpha-D-glucose 6-phosphate = beta-D-fructose 6-phosphate [RHEA:11816]
  Location: Cytoplasm
  Function: Catalyzes the reversible isomerization of glucose-6-phosphate to fructose-6-phosphate.
  Evidence for the pathway: by sequence model
Member: Triosephosphate isomerase, gene tpiA (MSC_0823), UniProt Q6MSF2, EC 5.3.1.1
  D-glyceraldehyde 3-phosphate = dihydroxyacetone phosphate [RHEA:18585]
  Location: Cytoplasm
  Function: Involved in the gluconeogenesis. Catalyzes stereospecifically the conversion of dihydroxyacetone phosphate (DHAP) to D-glyceraldehyde-3-phosphate (G3P).
  Evidence for the pathway: by sequence model
